(3Z,5S,6E,8E,10E)-1-aminododeca-3,6,8,10-tetraen-5-ol (cpd34068) in ModelSEED biochemistry

formula C12H20NO, charge 1, mass 194.296; SMILES C/C=C/C=C/C=C/[C@@H](O)/C=C\CC[NH3+]; InChIKey SMVMDJWFLAJVIY-XRNPITFCSA-O

MetaCyc CPD-19931

Formed in:
- (2E,5S,6E,8E,10E)-1-aminododeca-2,6,8,10-tetraen-5-ol <=> (3Z,5S,6E,8E,10E)-1-aminododeca-3,6,8,10-tetraen-5-ol (rxn43811)
Consumed in:
- O2 + FADH2 + (3Z,5S,6E,8E,10E)-1-aminododeca-3,6,8,10-tetraen-5-ol => H2O + FAD + (1E,3S,4Z)-7-amino-1-{3-[(1E)-prop-1-en-1-yl]oxiran-2-yl}hepta-1,4-dien-3-ol (rxn43047)